Organism: Bacillus cereus (strain B4264)

Member: Glycogen synthase, gene glgA (BCB4264_A4996), UniProt B7HBC4, EC 2.4.1.21
  [(1->4)-alpha-D-glucosyl](n) + ADP-alpha-D-glucose = [(1->4)-alpha-D-glucosyl](n+1) + ADP + H(+) [RHEA:18189]
  Evidence for the pathway: by sequence model
Member: 1,4-alpha-glucan branching enzyme GlgB, gene glgB (BCB4264_A4999), UniProt B7HBC7, EC 2.4.1.18
  Transfers a segment of a (1->4)-alpha-D-glucan chain to a primary hydroxy group in a similar glucan chain.
  Evidence for the pathway: by sequence model

Pathway: glycogen biosynthesis (glycan biosynthesis) in Bacillus cereus (strain B4264).
